MNXR194811: (S)-hydroxynitrile lyase

Reaction: cyanide (MNXM1107738) + H(+) (MNXM1) + benzaldehyde (MNXM371) = (S)-mandelonitrile (MNXM31853)
Mass and charge balanced.
Compounds:
- cyanide (MNXM1107738; chebi:17514), CN, charge -1, SMILES [C-]#N
- H(+) (MNXM1; mnx:PROTON), H, charge 1, SMILES [H+]
- benzaldehyde (MNXM371; chebi:17169), C7H6O, charge 0, SMILES O=CC1=CC=CC=C1
- (S)-mandelonitrile (MNXM31853; chebi:36941), C8H7NO, charge 0, SMILES N#C[C@@H](O)C1=CC=CC=C1
EC numbers: 4.1.2.47 ((S)-hydroxynitrile lyase)

The same reaction in each source database:
- SABIO-RK 15351: Benzaldehyde + Cyanide = (S)-Mandelonitrile
